# The bis-Amido Imadazole Receptor/Transporter (bAIR/T) (TC 2.B.84)

Transporter Classification Database family. Class 2: Electrochemical Potential-driven Transporters; subclass 2.B: Nonribosomally synthesized porters.

The bis-Amido Imadazole Receptor/Transporter (bAIR/T)

Shinde and Talukdar 2019 have synthesised a series of bisamido-imidazole receptors (29a–f) shown in the figure below. These compounds were shown to function as H+/Cl co-transporters in an HPTS assay but were also shown to be capable of facilitating chloride/nitrate exchange using a lucigenin assay. A comparison of anion transport activity showed that compound 29a was the most effective transporter in this series (Davis et al. 2020).

Fig. 16 HCl binding by the family of bis(amido)imidazoles 29.